Pathway figure: Model for insulin-like protein (ILP) action on behavioral physiology of honey bees
Paper: Insulin-like peptide genes in honey bee fat body respond differently to manipulation of social behavioral physiology. Kari-Anne Nilsen, et al. J Exp Biol. 2011 May 1;214(9):1488-1497. PMC3076075, Fig. 7

Caption: Model for insulin-like protein (ILP) action on behavioral physiology of honey bees. Brain and fat body signaling are illustrated for (A) a high nutrition and (B) a low nutrition phenotype. Levels of nutrient stores are indicated by the size of the trophocytes (t; irregular orange shapes) and oenocytes (o; light yellow ovals) that make up the fat body. We hypothesize that ilp1 (filled circles) acts as an agonist of the honey bee insulin receptors (InR, red indicators) whereas ilp2 (small open triangles) is an antagonist of the InR. Nutritional status, of which Vg is one component, influences the interplay between ilp1 and ilp2 action. During periods of high nutritional status (A), such as nursing, when honey bees have large nutrient stores and high titers of Vg, the fat body is less sensitive to ILP action as InR expression is low, leading to less InR incorporated in cell membranes. The high ilp2 expression in the fat body acts remotely to reduce transduction (phosphorylation of InR, encircled ‘P’) of the insulin/insulin-like signaling (IIS) pathway in the brain, a tissue with relatively constant InR expression. IIS transduction suppresses synthesis of JH, a downstream target of IIS. When honey bees have depleted nutrient stores and low Vg titers (foragers, B), fat body InR expression is high, suggesting that increased sensitivity to IIS in that tissue accompanies increased metabolic needs. Increased ilp1 expression in the brain increases IIS transduction and acts remotely to mobilize stored nutrient reserves in the fat body. These changes meet energetic demands and may ‘lock’ individuals into the foraging behavioral state by further depleting nutrient stores and suppressing Vg synthesis.
